Organism: Buchnera aphidicola subsp. Acyrthosiphon pisum (strain 5A)

Sub-pathway: 5-formamido-1-(5-phospho-D-ribosyl)imidazole-4-carboxamide from 5-amino-1-(5-phospho-D-ribosyl)imidazole-4-carboxamide (10-formyl THF route)
Step 1 of 1: Bifunctional purine biosynthesis protein PurH, gene purH (BUAP5A_030), UniProt B8D8J3, EC 2.1.2.3, 3.5.4.10
  (6R)-10-formyltetrahydrofolate + 5-amino-1-(5-phospho-beta-D-ribosyl)imidazole-4-carboxamide = 5-formamido-1-(5-phospho-D-ribosyl)imidazole-4-carboxamide + (6S)-5,6,7,8-tetrahydrofolate [RHEA:22192]
  IMP + H2O = 5-formamido-1-(5-phospho-D-ribosyl)imidazole-4-carboxamide [RHEA:18445]
  Evidence for the pathway: by sequence model

Sub-pathway: IMP from 5-formamido-1-(5-phospho-D-ribosyl)imidazole-4-carboxamide
Step 1 of 1: Bifunctional purine biosynthesis protein PurH, gene purH (BUAP5A_030), UniProt B8D8J3, EC 2.1.2.3, 3.5.4.10
  (6R)-10-formyltetrahydrofolate + 5-amino-1-(5-phospho-beta-D-ribosyl)imidazole-4-carboxamide = 5-formamido-1-(5-phospho-D-ribosyl)imidazole-4-carboxamide + (6S)-5,6,7,8-tetrahydrofolate [RHEA:22192]
  IMP + H2O = 5-formamido-1-(5-phospho-D-ribosyl)imidazole-4-carboxamide [RHEA:18445]
  Evidence for the pathway: by sequence model

Pathway: IMP biosynthesis via de novo pathway (purine metabolism) in Buchnera aphidicola subsp. Acyrthosiphon pisum (strain 5A).
